Reaction: Benzyloxycarbonyl-Gly-Val-NH2 + H2O = N-benzyloxycarbonylglycine + Valinamide
Not balanced or not checked.
Compounds:
- Benzyloxycarbonyl-Gly-Val-NH2 (MNXM167216; sabiorkM:29536)
- H2O (WATER; mnx:WATER), H2O, charge 0, SMILES [H]O[H]
- N-benzyloxycarbonylglycine (MNXM4725; chebi:368997), C10H10NO4, charge -1, SMILES O=C([O-])CNC(=O)OCC1=CC=CC=C1
- Valinamide (MNXM59588; sabiorkM:29535), C5H12N2O, charge 0, SMILES CC(C)C(N)C(=N)O

The same reaction in each source database:
- SABIO-RK: H2O + Benzyloxycarbonyl-Gly-Val-NH2 = Benzyloxycarbonyl-Gly + Valinamide

Names: thermolysin
EC numbers: 3.4.24.27 (thermolysin)
Source identifiers: SABIO-RK 13859
MetaNetX MNXR132401
